Epothilone C
KEGG compound C15694

Properties:
  Formula: C26H39NO5S
  Exact mass: 477.2549
  Mol weight: 477.66
  Sequence: 0 Mao  1 Cys  2 Mtk  3 Mad  4 Mae  5 Mae  6 Mtk  7 Mtn  8 Isk 9 Man
  Type: PKNRP
  Organism: Polyangium cellulosum (Sorangium cellulosum)
  Gene: 0 epoA [UP:Q9KJ00]; 1 epoB [UP:Q9KIZ9]; 2 epoC [UP:Q9KIZ8]; 3-6 epoD [UP:Q9KIZ7]; 7-8 epoE [UP:Q9KIZ6]; 9 epoF [UP:Q9KIZ5]

Classification:
  Lipids > PK  Polyketides > PK04 Macrolides and lactone polyketides
  Lipids > PK  Polyketides > PK14 Non-ribosomal peptide/polyketide hybrids

Cross-references:
  PubChem: 47205020
  KNApSAcK: C00028252
  NIKKAJI: J1.005.243B
